An enzyme

[Reaction]
* ATP + a protein = ADP + a phosphoprotein

[Reactions in KEGG]
* ATP + Protein <=> ADP + Phosphoprotein (R00162)

[Substrates]
* ATP; protein

[Products]
* ADP; phosphoprotein

This enzyme is protein kinase C.
EC 2.7.11.13
Class: Transferases > Transferring phosphorus-containing groups > Protein-serine/threonine kinases
Systematic name: ATP:protein phosphotransferase (diacylglycerol-dependent)
Also called: calcium-dependent protein kinase C; calcium-independent protein kinase C; calcium/phospholipid dependent protein kinase; cPKCalpha; cPKCbeta; cPKCgamma; nPKCdelta; nPKCepsilon; nPKC; nPKC; PKC; PKCalpha; PKCbeta; PKCgamma; PKCdelta; PKCepsilon; PKCzeta; Pkc1p; protein kinase Cepsilon; STK24

[Comment]
* A family of serine- and threonine-specific protein kinases that depend on lipids for activity. They can be activated by calcium but have a requirement for the second messenger diacylglycerol. Members of this group of enzymes phosphorylate a wide variety of protein targets and are known to be involved in diverse cell-signalling pathways. Members of the protein kinase C family also serve as major receptors for phorbol esters, a class of tumour promoters.

[Orthologs]
* novel protein kinase C epsilon type (PRKCE, K18050): human PRKCE
* serine/threonine-protein kinase N2 (PKN2, K23691): human PKN2
* atypical protein kinase C zeta type (PRKCZ, K18952): human PRKCZ
* serine/threonine-protein kinase N1 (PKN1, K06071): human PKN3, PKN1, PKN2
* serine/threonine-protein kinase N3 (PKN3, K23692): human PKN3
* classical protein kinase C beta type (PRKCB, K19662): human PRKCB
* novel protein kinase C theta type (PRKCQ, K18052): human PRKCQ
* novel protein kinase C delta type (PRKCD, K06068): human PRKCD, PRKCE, PRKCH, PRKCQ
* novel protein kinase C eta type (PRKCH, K18051): human PRKCH
* atypical protein kinase C iota type (PRKCI, K06069): human PRKCI, PRKCZ
* protein kinase D (PKD, K06070): human PRKD3, PRKD2, PRKD1
* classical protein kinase C alpha type (PRKCA, K02677): human PRKCA, PRKCB, PRKCG; budding yeast PKC1
* classical protein kinase C gamma type (PRKCG, K19663): human PRKCG

[History]
* EC 2.7.11.13 created 2005 (EC 2.7.1.37 part-incorporated 2005)

[References]
* Jaken S. Protein kinase C and tumor promoters. Curr Opin Cell Biol 2:192-7 (1990) PMID:2194521
* Parekh DB et al. Multiple pathways control protein kinase C phosphorylation. EMBO J 19:496-503 (2000) PMID:10675318
* Valledor AF et al. Protein kinase C epsilon is required for the induction of mitogen-activated protein kinase phosphatase-1 in lipopolysaccharide-stimulated macrophages. J Immunol 164:29-37 (2000) PMID:10604989
* Lendenfeld T and Kubicek CP. Characterization and properties of protein kinase C from the filamentous fungus Trichoderma reesei. Biochem J 330 ( Pt 2):689-94 (1998) PMID:9480876
* Brooks SP and Storey KB. Protein kinase C from rainbow trout brain: identification and characterization of three isozymes. Biochem Mol Biol Int 44:259-67 (1998) PMID:9530509
